Paper: EGFR and PI3K Pathway Activities Might Guide Drug Repurposing in HPV-Negative Head and Neck Cancers. Andreas Mock, et al. Front Oncol. 2021;11:678966. PMC8226088, F4
Pathway figure: EGFR and PI3K Pathway Activities Might Guide Drug Repurposing in HPV-Negative Head and Neck Cancers
